Berbamunine (cpd03082) in ModelSEED biochemistry

formula C36H42N2O6, charge 2, mass 596.0; SMILES COc1cc2c(cc1O)[C@@H](Cc1ccc(O)c(Oc3ccc(C[C@H]4c5cc(O)c(OC)cc5CC[NH+]4C)cc3)c1)[NH+](C)CC2; InChIKey FDABVSXGAMFQQH-XZWHSSHBSA-P

Synonyms: (1S)-1,2,3,4-Tetrahydro-1-[[4-[2-hydroxy-5-[[(1R)-1,2,3,4- tetrahydro-7-hydroxy-6-methoxy-2-methyl-1- isoquinolinyl]methyl]phenoxy]phenyl]methyl]-6-methoxy-2-methyl-7- isoquinolinol; (1S)-1,2,3,4-Tetrahydro-1-[[4-[2-hydroxy-5-[[(1R)-1,2,3,4-tetrahydro-7-hydroxy-6-methoxy-2-methyl-1-isoquinolinyl]methyl]phenoxy]phenyl]methyl]-6-methoxy-2-methyl-7-isoquinolinol; (1S)-1,2,3,4-tetrahydro-1-[ [4-[2-hydroxy-5-[ [ (1R)-1,2,3,4-tetrahydro-7-hydroxy-6-methoxy-2-methyl-1-isoquinolinyl ]methyl ]phenoxy ]phenyl ]methyl ]-6-methoxy-2-methyl-7-isoquinolinol; (1S)-7-hydroxy-1-[4-(2-hydroxy-5-{[(1R)-7-hydroxy-6-methoxy-2-methyl-1,2,3,4-tetrahydroisoquinolinium-1-yl]methyl}phenoxy)benzyl]-6-methoxy-2-methyl-1,2,3,4-tetrahydroisoquinolinium; berbamunine cation; berbamunine(2+); berbamuninium; berbamuninium cation

KEGG C05177; MetaCyc BERBAMUNINE; ChEBI 57894

Formed in:
- NADPH + O2 + H+ + (S)-N-Methylcoclaurine + (R)-N-Methylcoclaurine => 2 H2O + NADP + Berbamunine (rxn03210, EC 1.14.21.3)
- O2 + (S)-N-Methylcoclaurine + (R)-N-Methylcoclaurine + Reduced flavin <=> 2 H2O + H+ + Berbamunine + Flavin (rxn46839, EC 1.14.19.66)
- O2 + (S)-N-Methylcoclaurine + (R)-N-Methylcoclaurine + reduced [NADPH--hemoprotein reductase] <=> 2 H2O + H+ + Berbamunine + oxidized [NADPH--hemoprotein reductase] (rxn49556)